MNXR176641: palmitoyl-[acp] elongase/decarboxylase

Reaction: malonyl-CoA (MNXM1106093) + O-(S-hexadecanoylpantetheine-4'-phosphoryl)-L-serine residue (MNXM728537) = 2 CO2 (MNXM13) + 1-heptadecene (MNXM56116) + CoA (MNXM727276) + ACP (MNXM740696)
Not balanced or not checked.
Compounds:
- malonyl-CoA (MNXM1106093; chebi:57384), C24H33N7O19P3S, charge -5, SMILES CC(C)(COP(=O)([O-])OP(=O)([O-])OC[C@H]1O[C@@H](N2C=NC3=C2N=CN=C3N)[C@H](O)[C@@H]1OP(=O)([O-])[O-])[C@@H](O)C(=O)NCCC(=O)NCCSC(=O)CC(=O)[O-]
- O-(S-hexadecanoylpantetheine-4'-phosphoryl)-L-serine residue (MNXM728537; chebi:78483), C30H55N3O9PS*2, charge -1, SMILES [*]N[C@@H](COP(=O)([O-])OCC(C)(C)[C@@H](O)C(=O)NCCC(=O)NCCSC(=O)CCCCCCCCCCCCCCC)C([*])=O
- CO2 (MNXM13; chebi:16526), CO2, charge 0, SMILES O=C=O
- 1-heptadecene (MNXM56116; chebi:64502), C17H34, charge 0, SMILES C=CCCCCCCCCCCCCCCC
- CoA (MNXM727276; chebi:57287), C21H32N7O16P3S, charge -4, SMILES CC(C)(COP(=O)([O-])OP(=O)([O-])OC[C@H]1O[C@@H](N2C=NC3=C2N=CN=C3N)[C@H](O)[C@@H]1OP(=O)([O-])[O-])[C@@H](O)C(=O)NCCC(=O)NCCS
- ACP (MNXM740696; seedM:cpd11493)
EC numbers: 2.3.1.-

The same reaction in each source database:
- ModelSEED rxn23512 (palmitoyl-[acp] elongase/decarboxylase; RXN-13258.c): 4 H+ + Malonyl-CoA + Palmitoyl-ACP = CoA + 2 CO2 + ACP + 1-heptadecene
